YNCM0010W (SGD:S000006560)
GO-CAM causal activity model. Organism: Saccharomyces cerevisiae S288C.

Annotated activities:
- YNCM0010W acts in translational elongation [PMID 9023104]
- YNCM0010W has triplet codon-amino acid adaptor activity [PMID 9023104]
Other statements:
- YNCM0010W (located in cytosol) [PMID 9023104]